Relations of Homo sapiens dioxygen in HumanCyc, through Pathway Commons
Pathway Commons derived these pairs by rule from the database's reactions. Any PMIDs belong to those reactions, and may not test the pair.

dioxygen is used to produce hydrogen peroxide [PMID 11514595, 15677770, 15972824, 16275926, 17607945, 18192505 and 9 more].
dioxygen reacts with NAD(P)H; hydron [PMID 11514595, 15972824, 18192505, 21072051, 22438257, 26308771 and 2 more].